[pyruvate, water dikinase]-phosphate (cpd42143) in ModelSEED biochemistry

Formed in:
- ADP + Alcohol <=> AMP + H+ + [pyruvate, water dikinase]-phosphate (rxn52201)
Consumed in:
- Phosphate + H+ + [pyruvate, water dikinase]-phosphate <=> PPi + Alcohol (rxn52650)